RHEA:12340: lysine/arginine leucyltransferase (part 2 of 2)

Enzyme classification: EC 2.3.2.6, lysine/arginine leucyltransferase
Equation: N-terminal L-lysyl-[protein] + L-leucyl-tRNA(Leu) = N-terminal L-leucyl-L-lysyl-[protein] + tRNA(Leu) + H(+)
Left side:
- N-terminal L-lysyl-[protein]: GENERIC:12670; reactive part L-lysyl group (CHEBI:65249)
- L-leucyl-tRNA(Leu): GENERIC:9622; reactive part 3'-(L-leucyl)adenylyl group (CHEBI:78494)
Right side:
- N-terminal L-leucyl-L-lysyl-[protein]: GENERIC:12671; reactive part N-terminal L-leucyl-L-lysine residue (CHEBI:133043)
- tRNA(Leu): GENERIC:9613; reactive part AMP 3'-end residue (CHEBI:78442)
- H(+) [hydron]: CHEBI:15378; formula H, charge 1; SMILES [H+]
Reaction SMILES (left to right): *C(=O)[C@@H]([NH3+])CCCC[NH3+].*P(=O)([O-])OC[C@H]1O[C@@H](N2C=NC3=C(N)N=CN=C32)[C@H](O)[C@@H]1OC(=O)[C@@H]([NH3+])CC(C)C>>*C(=O)[C@H](CCCC[NH3+])NC(=O)[C@@H]([NH3+])CC(C)C.*P(=O)([O-])OC[C@H]1O[C@@H](N2C=NC3=C(N)N=CN=C32)[C@H](O)[C@@H]1O.[H+]
Status: approved, chemically balanced.
Gene Ontology function: GO:0008914 leucyl-tRNA--protein transferase activity
Cross-references: EcoCyc LEUCYLTRANSFERASE-RXN; MetaCyc LEUCYLTRANSFERASE-RXN; KEGG R11443

- Neisseria meningitidis serogroup C / serotype 2a (strain ATCC 700532 / DSM 15464 / FAM18): aat, Leucyl/phenylalanyl-tRNA--protein transferase (A1KRN6; by sequence model)
- Nitratidesulfovibrio vulgaris (strain ATCC 29579 / DSM 644 / CCUG 34227 / NCIMB 8303 / VKM B-1760 / Hildenborough) (Desulfovibrio vulgaris): aat, Leucyl/phenylalanyl-tRNA--protein transferase (Q72BN2; by sequence model)
- Nitratidesulfovibrio vulgaris (strain DP4) (Desulfovibrio vulgaris): aat, Leucyl/phenylalanyl-tRNA--protein transferase (A1VDN2; by sequence model)
- Nitrobacter hamburgensis (strain DSM 10229 / NCIMB 13809 / X14): aat, Leucyl/phenylalanyl-tRNA--protein transferase (Q1QLB2; by sequence model)
- Nitrobacter winogradskyi (strain ATCC 25391 / DSM 10237 / CIP 104748 / NCIMB 11846 / Nb-255): aat, Leucyl/phenylalanyl-tRNA--protein transferase (Q3SRS3; by sequence model)
- Nitrosococcus oceani (strain ATCC 19707 / BCRC 17464 / JCM 30415 / NCIMB 11848 / C-107): aat, Leucyl/phenylalanyl-tRNA--protein transferase (Q3J7Z7; by sequence model)
- Nitrosomonas europaea (strain ATCC 19718 / CIP 103999 / KCTC 2705 / NBRC 14298): aat, Leucyl/phenylalanyl-tRNA--protein transferase (Q82ST5; by sequence model)
- Nitrosomonas eutropha (strain DSM 101675 / C91 / Nm57): aat, Leucyl/phenylalanyl-tRNA--protein transferase (Q0AIB2; by sequence model)
- Nitrosospira multiformis (strain ATCC 25196 / NCIMB 11849 / C 71): aat, Leucyl/phenylalanyl-tRNA--protein transferase (Q2Y5H5; by sequence model)
- Nostoc punctiforme (strain ATCC 29133 / PCC 73102): aat, Leucyl/phenylalanyl-tRNA--protein transferase (B2J6L3; by sequence model)
- Nostoc sp. (strain PCC 7120 / SAG 25.82 / UTEX 2576): aat, Leucyl/phenylalanyl-tRNA--protein transferase (Q8YQ68; by sequence model)
- Novosphingobium aromaticivorans (strain ATCC 700278 / DSM 12444 / CCUG 56034 / CIP 105152 / NBRC 16084 / F199): aat, Leucyl/phenylalanyl-tRNA--protein transferase (Q2GA52; by sequence model)
- Oleidesulfovibrio alaskensis (strain ATCC BAA-1058 / DSM 17464 / G20) (Desulfovibrio alaskensis): aat, Leucyl/phenylalanyl-tRNA--protein transferase (Q30ZK1; by sequence model)
- Paraburkholderia phymatum (strain DSM 17167 / CIP 108236 / LMG 21445 / STM815) (Burkholderia phymatum): aat, Leucyl/phenylalanyl-tRNA--protein transferase (B2JKL7; by sequence model)
- Paraburkholderia phytofirmans (strain DSM 17436 / LMG 22146 / PsJN) (Burkholderia phytofirmans): aat, Leucyl/phenylalanyl-tRNA--protein transferase (B2T3H9; by sequence model)
- Paraburkholderia xenovorans (strain LB400): aat, Leucyl/phenylalanyl-tRNA--protein transferase (Q13ZM1; by sequence model)
- Paracoccus denitrificans (strain Pd 1222): aat, Leucyl/phenylalanyl-tRNA--protein transferase (A1B1I1; by sequence model)
- Paramagnetospirillum magneticum (strain ATCC 700264 / AMB-1) (Magnetospirillum magneticum): aat, Leucyl/phenylalanyl-tRNA--protein transferase (Q2W3N1; by sequence model)
- Pectobacterium atrosepticum (strain SCRI 1043 / ATCC BAA-672) (Erwinia carotovora subsp. atroseptica): aat, Leucyl/phenylalanyl-tRNA--protein transferase (Q6D3U2; by sequence model)
- Pectobacterium carotovorum subsp. carotovorum (strain PC1): aat, Leucyl/phenylalanyl-tRNA--protein transferase (C6DF46; by sequence model)
- Pelodictyon phaeoclathratiforme (strain DSM 5477 / BU-1): aat, Leucyl/phenylalanyl-tRNA--protein transferase (B4SDP5; by sequence model)
- Phenylobacterium zucineum (strain HLK1): aat, Leucyl/phenylalanyl-tRNA--protein transferase (B4RCS6; by sequence model)
- Photobacterium profundum (strain SS9): aat, Leucyl/phenylalanyl-tRNA--protein transferase (Q6LT10; by sequence model)
- Photorhabdus laumondii subsp. laumondii (strain DSM 15139 / CIP 105565 / TT01) (Photorhabdus luminescens subsp. laumondii): aat, Leucyl/phenylalanyl-tRNA--protein transferase (Q7N6F5; by sequence model)
- Polaromonas sp. (strain JS666 / ATCC BAA-500): aat, Leucyl/phenylalanyl-tRNA--protein transferase (Q12B43; by sequence model)
- Prosthecochloris aestuarii (strain DSM 271 / SK 413): aat, Leucyl/phenylalanyl-tRNA--protein transferase (B4S3F9; by sequence model)
- Proteus mirabilis (strain HI4320): aat, Leucyl/phenylalanyl-tRNA--protein transferase (B4EV85; by sequence model)
- Pseudoalteromonas atlantica (strain T6c / ATCC BAA-1087): aat, Leucyl/phenylalanyl-tRNA--protein transferase (Q15TA1; by sequence model)
- Pseudoalteromonas translucida (strain TAC 125): aat, Leucyl/phenylalanyl-tRNA--protein transferase (Q3IH36; by sequence model)
- Pseudomonas aeruginosa (strain ATCC 15692 / DSM 22644 / CIP 104116 / JCM 14847 / LMG 12228 / 1C / PRS 101 / PAO1): aat, Leucyl/phenylalanyl-tRNA--protein transferase (Q9I0M1; by sequence model)
- Pseudomonas aeruginosa (strain LESB58): aat, Leucyl/phenylalanyl-tRNA--protein transferase (B7UV24; by sequence model)
- Pseudomonas aeruginosa (strain UCBPP-PA14): aat, Leucyl/phenylalanyl-tRNA--protein transferase (Q02NA9; by sequence model)
- Pseudomonas entomophila (strain DSM 28517 / CCUG 61470 / CECT 7985 / L48): aat, Leucyl/phenylalanyl-tRNA--protein transferase (Q1IBD5; by sequence model)
- Pseudomonas fluorescens (strain ATCC BAA-477 / NRRL B-23932 / Pf-5): aat, Leucyl/phenylalanyl-tRNA--protein transferase (Q4K9V1; by sequence model)
- Pseudomonas fluorescens (strain Pf0-1): aat, Leucyl/phenylalanyl-tRNA--protein transferase (Q3KA79; by sequence model)
- Pseudomonas fluorescens (strain SBW25): aat, Leucyl/phenylalanyl-tRNA--protein transferase (C3JY59; by sequence model)
- Pseudomonas paraeruginosa (strain DSM 24068 / PA7) (Pseudomonas aeruginosa (strain PA7)): aat, Leucyl/phenylalanyl-tRNA--protein transferase (A6V4G9; by sequence model)
- Pseudomonas putida (strain ATCC 47054 / DSM 6125 / CFBP 8728 / NCIMB 11950 / KT2440): aat, Leucyl/phenylalanyl-tRNA--protein transferase (Q88FS7; by sequence model)
- Pseudomonas putida (strain ATCC 700007 / DSM 6899 / JCM 31910 / BCRC 17059 / LMG 24140 / F1): aat, Leucyl/phenylalanyl-tRNA--protein transferase (A5W1H1; by sequence model)
- Pseudomonas putida (strain GB-1): aat, Leucyl/phenylalanyl-tRNA--protein transferase (B0KLX3; by sequence model)
- Pseudomonas putida (strain W619): aat, Leucyl/phenylalanyl-tRNA--protein transferase (B1JBE5; by sequence model)
- Pseudomonas savastanoi pv. phaseolicola (strain 1448A / Race 6) (Pseudomonas syringae pv. phaseolicola (strain 1448A / Race 6)): aat, Leucyl/phenylalanyl-tRNA--protein transferase (Q48H69; by sequence model)
- Pseudomonas syringae pv. syringae (strain B728a): aat, Leucyl/phenylalanyl-tRNA--protein transferase (Q4ZRL0; by sequence model)
- Pseudomonas syringae pv. tomato (strain ATCC BAA-871 / DC3000): aat, Leucyl/phenylalanyl-tRNA--protein transferase (Q87ZS4; by sequence model)
- Psychrobacter arcticus (strain DSM 17307 / VKM B-2377 / 273-4): aat, Leucyl/phenylalanyl-tRNA--protein transferase (Q4FUQ3; by sequence model)
- Psychrobacter cryohalolentis (strain ATCC BAA-1226 / DSM 17306 / VKM B-2378 / K5): aat, Leucyl/phenylalanyl-tRNA--protein transferase (Q1QDP2; by sequence model)
- Psychromonas ingrahamii (strain DSM 17664 / CCUG 51855 / 37): aat, Leucyl/phenylalanyl-tRNA--protein transferase (A1SWY4; by sequence model)
- Ralstonia nicotianae (strain ATCC BAA-1114 / GMI1000) (Ralstonia solanacearum): aat, Leucyl/phenylalanyl-tRNA--protein transferase (Q8XYY9; by sequence model)
- Ralstonia pickettii (strain 12J): aat, Leucyl/phenylalanyl-tRNA--protein transferase (B2UFW4; by sequence model)
- Rhizobium etli (strain ATCC 51251 / DSM 11541 / JCM 21823 / NBRC 15573 / CFN 42): aat, Leucyl/phenylalanyl-tRNA--protein transferase (Q2K927; by sequence model)
- Rhizobium etli (strain CIAT 652): aat, Leucyl/phenylalanyl-tRNA--protein transferase (B3PXY4; by sequence model)
- Rhizobium johnstonii (strain DSM 114642 / LMG 32736 / 3841) (Rhizobium leguminosarum bv. viciae): aat, Leucyl/phenylalanyl-tRNA--protein transferase (Q1MHI4; by sequence model)
- Rhizobium leguminosarum bv. trifolii (strain WSM2304): aat, Leucyl/phenylalanyl-tRNA--protein transferase (B5ZMK3; by sequence model)
- Rhizobium meliloti (strain 1021) (Ensifer meliloti) (Sinorhizobium meliloti): aat, Leucyl/phenylalanyl-tRNA--protein transferase (Q92QK2; by sequence model)
- Rhizobium rhizogenes (strain K84 / ATCC BAA-868) (Agrobacterium radiobacter): aat, Leucyl/phenylalanyl-tRNA--protein transferase (B9JDP1; by sequence model)
- Rhizorhabdus wittichii (strain DSM 6014 / CCUG 31198 / JCM 15750 / NBRC 105917 / EY 4224 / RW1) (Sphingomonas wittichii): aat, Leucyl/phenylalanyl-tRNA--protein transferase (A5V9E5; by sequence model)
- Rhodopseudomonas palustris (strain ATCC BAA-98 / CGA009): aat, Leucyl/phenylalanyl-tRNA--protein transferase (Q6N734; by sequence model)
- Rhodopseudomonas palustris (strain BisA53): aat, Leucyl/phenylalanyl-tRNA--protein transferase (Q07MA3; by sequence model)
- Rhodopseudomonas palustris (strain BisB18): aat1, Leucyl/phenylalanyl-tRNA--protein transferase (Q213K6; by sequence model)
- Rhodopseudomonas palustris (strain BisB5): aat, Leucyl/phenylalanyl-tRNA--protein transferase (Q137T4; by sequence model)
- Rhodopseudomonas palustris (strain HaA2): aat, Leucyl/phenylalanyl-tRNA--protein transferase (Q2IVN3; by sequence model)
- Rhodopseudomonas palustris (strain TIE-1): aat, Leucyl/phenylalanyl-tRNA--protein transferase (B3QH27; by sequence model)
- Rhodospirillum rubrum (strain ATCC 11170 / ATH 1.1.1 / DSM 467 / LMG 4362 / NCIMB 8255 / S1): aat, Leucyl/phenylalanyl-tRNA--protein transferase (Q2RRK9; by sequence model)
- Roseobacter denitrificans (strain ATCC 33942 / OCh 114) (Erythrobacter sp. (strain OCh 114)) (Roseobacter denitrificans): aat, Leucyl/phenylalanyl-tRNA--protein transferase (Q165G5; by sequence model)
- Rubrobacter xylanophilus (strain DSM 9941 / JCM 11954 / NBRC 16129 / PRD-1): aat, Leucyl/phenylalanyl-tRNA--protein transferase (Q1AX36; by sequence model)
- Ruegeria pomeroyi (strain ATCC 700808 / DSM 15171 / DSS-3) (Silicibacter pomeroyi): aat, Leucyl/phenylalanyl-tRNA--protein transferase (Q5LUP4; by sequence model)
- Ruegeria sp. (strain TM1040) (Silicibacter sp.): aat, Leucyl/phenylalanyl-tRNA--protein transferase (Q1GGG4; by sequence model)
- Saccharophagus degradans (strain 2-40 / ATCC 43961 / DSM 17024): aat, Leucyl/phenylalanyl-tRNA--protein transferase (Q21K28; by sequence model)
- Salinibacter ruber (strain DSM 13855 / M31): aat, Leucyl/phenylalanyl-tRNA--protein transferase (Q2S4B9; by sequence model)
- Salmonella agona (strain SL483): aat, Leucyl/phenylalanyl-tRNA--protein transferase (B5F138; by sequence model)
- Salmonella arizonae (strain ATCC BAA-731 / CDC346-86 / RSK2980): aat, Leucyl/phenylalanyl-tRNA--protein transferase (A9MHZ9; by sequence model)
- Salmonella choleraesuis (strain SC-B67): aat, Leucyl/phenylalanyl-tRNA--protein transferase (Q57R46; by sequence model)
- Salmonella dublin (strain CT_02021853): aat, Leucyl/phenylalanyl-tRNA--protein transferase (B5FQ28; by sequence model)
- Salmonella enteritidis PT4 (strain P125109): aat, Leucyl/phenylalanyl-tRNA--protein transferase (B5QYN6; by sequence model)
- Salmonella gallinarum (strain 287/91 / NCTC 13346): aat, Leucyl/phenylalanyl-tRNA--protein transferase (B5R8H3; by sequence model)
- Salmonella heidelberg (strain SL476): aat, Leucyl/phenylalanyl-tRNA--protein transferase (B4TD16; by sequence model)
- Salmonella newport (strain SL254): aat, Leucyl/phenylalanyl-tRNA--protein transferase (B4T119; by sequence model)
- Salmonella paratyphi A (strain AKU_12601): aat, Leucyl/phenylalanyl-tRNA--protein transferase (B5BBS0; by sequence model)
- Salmonella paratyphi A (strain ATCC 9150 / SARB42): aat, Leucyl/phenylalanyl-tRNA--protein transferase (Q5PGJ6; by sequence model)
- Salmonella paratyphi B (strain ATCC BAA-1250 / SPB7): aat, Leucyl/phenylalanyl-tRNA--protein transferase (A9N7Y5; by sequence model)
- Salmonella paratyphi C (strain RKS4594): aat, Leucyl/phenylalanyl-tRNA--protein transferase (C0PXS2; by sequence model)
- Salmonella schwarzengrund (strain CVM19633): aat, Leucyl/phenylalanyl-tRNA--protein transferase (B4TRR7; by sequence model)
- Salmonella typhi: aat, Leucyl/phenylalanyl-tRNA--protein transferase (P67614; by sequence model)
- Salmonella typhimurium (strain LT2 / SGSC1412 / ATCC 700720): aat, Leucyl/phenylalanyl-tRNA--protein transferase (P67613; by sequence model)
- Serratia proteamaculans (strain 568): aat, Leucyl/phenylalanyl-tRNA--protein transferase (A8GCE0; by sequence model)
- Shewanella amazonensis (strain ATCC BAA-1098 / SB2B): aat, Leucyl/phenylalanyl-tRNA--protein transferase (A1S7A2; by sequence model)
- Shewanella baltica (strain OS155 / ATCC BAA-1091): aat, Leucyl/phenylalanyl-tRNA--protein transferase (A3D5E9; by sequence model)
- Shewanella baltica (strain OS185): aat, Leucyl/phenylalanyl-tRNA--protein transferase (A6WP60; by sequence model)
- Shewanella baltica (strain OS195): aat, Leucyl/phenylalanyl-tRNA--protein transferase (A9L4G0; by sequence model)
- Shewanella baltica (strain OS223): aat, Leucyl/phenylalanyl-tRNA--protein transferase (B8E954; by sequence model)
- Shewanella denitrificans (strain OS217 / ATCC BAA-1090 / DSM 15013): aat, Leucyl/phenylalanyl-tRNA--protein transferase (Q12N55; by sequence model)
- Shewanella frigidimarina (strain NCIMB 400): aat, Leucyl/phenylalanyl-tRNA--protein transferase (Q081G8; by sequence model)
- Shewanella halifaxensis (strain HAW-EB4): aat, Leucyl/phenylalanyl-tRNA--protein transferase (B0TQ11; by sequence model)
- Shewanella loihica (strain ATCC BAA-1088 / PV-4): aat, Leucyl/phenylalanyl-tRNA--protein transferase (A3QD88; by sequence model)
- Shewanella oneidensis (strain ATCC 700550 / JCM 31522 / CIP 106686 / LMG 19005 / NCIMB 14063 / MR-1): aat, Leucyl/phenylalanyl-tRNA--protein transferase (Q8EDW8; by sequence model)
- Shewanella pealeana (strain ATCC 700345 / ANG-SQ1): aat, Leucyl/phenylalanyl-tRNA--protein transferase (A8H5L2; by sequence model)
- Shewanella piezotolerans (strain WP3 / JCM 13877): aat, Leucyl/phenylalanyl-tRNA--protein transferase (B8CLI5; by sequence model)
- Shewanella putrefaciens (strain CN-32 / ATCC BAA-453): aat, Leucyl/phenylalanyl-tRNA--protein transferase (A4Y7L2; by sequence model)
- Shewanella sediminis (strain HAW-EB3): aat, Leucyl/phenylalanyl-tRNA--protein transferase (A8FUH7; by sequence model)
- Shewanella sp. (strain ANA-3): aat, Leucyl/phenylalanyl-tRNA--protein transferase (A0KW20; by sequence model)
- Shewanella sp. (strain MR-4): aat, Leucyl/phenylalanyl-tRNA--protein transferase (Q0HJP0; by sequence model)
- Shewanella sp. (strain MR-7): aat, Leucyl/phenylalanyl-tRNA--protein transferase (Q0HVY6; by sequence model)
- Shewanella sp. (strain W3-18-1): aat, Leucyl/phenylalanyl-tRNA--protein transferase (A1RIX6; by sequence model)
- Shewanella woodyi (strain ATCC 51908 / MS32): aat, Leucyl/phenylalanyl-tRNA--protein transferase (B1KIC1; by sequence model)
- Shigella boydii serotype 18 (strain CDC 3083-94 / BS512): aat, Leucyl/phenylalanyl-tRNA--protein transferase (B2TUJ4; by sequence model)
- Shigella boydii serotype 4 (strain Sb227): aat, Leucyl/phenylalanyl-tRNA--protein transferase (Q323L8; by sequence model)
- Shigella dysenteriae serotype 1 (strain Sd197): aat, Leucyl/phenylalanyl-tRNA--protein transferase (Q32E04; by sequence model)
- Shigella flexneri: aat, Leucyl/phenylalanyl-tRNA--protein transferase (P0A8P2)
- Shigella flexneri serotype 5b (strain 8401): aat, Leucyl/phenylalanyl-tRNA--protein transferase (Q0T8P1; by sequence model)
- Shigella sonnei (strain Ss046): aat, Leucyl/phenylalanyl-tRNA--protein transferase (Q3Z3N5; by sequence model)
- Sinorhizobium fredii (strain NBRC 101917 / NGR234): aat, Leucyl/phenylalanyl-tRNA--protein transferase (C3MAB3; by sequence model)
- Sinorhizobium medicae (strain WSM419) (Ensifer medicae): aat, Leucyl/phenylalanyl-tRNA--protein transferase (A6U825; by sequence model)
- Solidesulfovibrio magneticus (strain ATCC 700980 / DSM 13731 / RS-1) (Desulfovibrio magneticus): aat, Leucyl/phenylalanyl-tRNA--protein transferase (C4XT58; by sequence model)
- Stutzerimonas stutzeri (strain A1501) (Pseudomonas stutzeri): aat, Leucyl/phenylalanyl-tRNA--protein transferase (A4VLV3; by sequence model)
- Sulfurimonas denitrificans (strain ATCC 33889 / DSM 1251) (Thiomicrospira denitrificans (strain ATCC 33889 / DSM 1251)): aat, Leucyl/phenylalanyl-tRNA--protein transferase (Q30TE4; by sequence model)
- Synechococcus sp. (strain JA-2-3B'a(2-13)) (Cyanobacteria bacterium Yellowstone B-Prime): aat, Leucyl/phenylalanyl-tRNA--protein transferase (Q2JMZ3; by sequence model)
- Synechococcus sp. (strain JA-3-3Ab) (Cyanobacteria bacterium Yellowstone A-Prime): aat, Leucyl/phenylalanyl-tRNA--protein transferase (Q2JWL1; by sequence model)
- Synechocystis sp. (strain ATCC 27184 / PCC 6803 / Kazusa): aat, Leucyl/phenylalanyl-tRNA--protein transferase (P73571; by sequence model)
- Syntrophobacter fumaroxidans (strain DSM 10017 / MPOB): aat, Leucyl/phenylalanyl-tRNA--protein transferase (A0LE95; by sequence model)
- Syntrophotalea carbinolica (strain DSM 2380 / NBRC 103641 / GraBd1) (Pelobacter carbinolicus): aat, Leucyl/phenylalanyl-tRNA--protein transferase (Q3A2A9; by sequence model)
- Syntrophus aciditrophicus (strain SB): aat, Leucyl/phenylalanyl-tRNA--protein transferase (Q2LQL0; by sequence model)
- Teredinibacter turnerae (strain ATCC 39867 / T7901): aat, Leucyl/phenylalanyl-tRNA--protein transferase (C5BIJ8; by sequence model)
- Thermodesulfovibrio yellowstonii (strain ATCC 51303 / DSM 11347 / YP87): aat, Leucyl/phenylalanyl-tRNA--protein transferase (B5YGC5; by sequence model)
- Thermosynechococcus vestitus (strain NIES-2133 / IAM M-273 / BP-1): aat, Leucyl/phenylalanyl-tRNA--protein transferase (Q8DKJ8; by sequence model)
- Thiobacillus denitrificans (strain ATCC 25259 / T1): aat, Leucyl/phenylalanyl-tRNA--protein transferase (Q3SH93; by sequence model)
- Tolumonas auensis (strain DSM 9187 / NBRC 110442 / TA 4): aat, Leucyl/phenylalanyl-tRNA--protein transferase (C4L944; by sequence model)
- Trichormus variabilis (strain ATCC 29413 / PCC 7937) (Anabaena variabilis): aat, Leucyl/phenylalanyl-tRNA--protein transferase (Q3MCD0; by sequence model)
- Vibrio atlanticus (strain LGP32) (Vibrio splendidus (strain Mel32)): aat, Leucyl/phenylalanyl-tRNA--protein transferase (B7VM36; by sequence model)
- Vibrio campbellii (strain ATCC BAA-1116): aat, Leucyl/phenylalanyl-tRNA--protein transferase (A7N1L9; by sequence model)
- Vibrio cholerae serotype O1 (strain ATCC 39315 / El Tor Inaba N16961): aat, Leucyl/phenylalanyl-tRNA--protein transferase (Q9KRA7; by sequence model)
- Vibrio cholerae serotype O1 (strain ATCC 39541 / Classical Ogawa 395 / O395): aat, Leucyl/phenylalanyl-tRNA--protein transferase (A5F7F1; by sequence model)
- Vibrio cholerae serotype O1 (strain M66-2): aat, Leucyl/phenylalanyl-tRNA--protein transferase (C3LN57; by sequence model)
- Vibrio parahaemolyticus serotype O3:K6 (strain RIMD 2210633): aat, Leucyl/phenylalanyl-tRNA--protein transferase (Q87QY1; by sequence model)
- Vibrio vulnificus (strain CMCP6): aat, Leucyl/phenylalanyl-tRNA--protein transferase (Q1RS89)
- Wolinella succinogenes (strain ATCC 29543 / DSM 1740 / CCUG 13145 / JCM 31913 / LMG 7466 / NCTC 11488 / FDC 602W) (Vibrio succinogenes): aat, Leucyl/phenylalanyl-tRNA--protein transferase (Q7MAC4; by sequence model)
- Xanthomonas campestris pv. campestris (strain 8004): aat, Leucyl/phenylalanyl-tRNA--protein transferase (Q4UUK2; by sequence model)
- Xanthomonas campestris pv. campestris (strain ATCC 33913 / DSM 3586 / NCPPB 528 / LMG 568 / P 25): aat, Leucyl/phenylalanyl-tRNA--protein transferase (Q8P996; by sequence model)
- Xanthomonas campestris pv. campestris (strain B100): aat, Leucyl/phenylalanyl-tRNA--protein transferase (B0RT37; by sequence model)
- Xanthomonas citri pv. citri (strain 306): aat, Leucyl/phenylalanyl-tRNA--protein transferase (Q8PL03; by sequence model)
- Xanthomonas euvesicatoria pv. vesicatoria (strain 85-10) (Xanthomonas campestris pv. vesicatoria): aat, Leucyl/phenylalanyl-tRNA--protein transferase (Q3BTY0; by sequence model)
- Xanthomonas oryzae pv. oryzae (strain KACC10331 / KXO85): aat, Leucyl/phenylalanyl-tRNA--protein transferase (Q5GZR6; by sequence model)
- Xanthomonas oryzae pv. oryzae (strain MAFF 311018): aat, Leucyl/phenylalanyl-tRNA--protein transferase (Q2P2R2; by sequence model)
- Xylella fastidiosa (strain 9a5c): aat, Leucyl/phenylalanyl-tRNA--protein transferase (Q9PDD3; by sequence model)
- Xylella fastidiosa (strain M12): aat, Leucyl/phenylalanyl-tRNA--protein transferase (B0U6R3; by sequence model)
- Xylella fastidiosa (strain M23): aat, Leucyl/phenylalanyl-tRNA--protein transferase (B2I9Y3; by sequence model)
- Xylella fastidiosa (strain Temecula1 / ATCC 700964): aat, Leucyl/phenylalanyl-tRNA--protein transferase (Q87DL5; by sequence model)
- Yersinia enterocolitica serotype O:8 / biotype 1B (strain NCTC 13174 / 8081): aat, Leucyl/phenylalanyl-tRNA--protein transferase (A1JMD2; by sequence model)
- Yersinia pestis: aat, Leucyl/phenylalanyl-tRNA--protein transferase (Q8ZGD2; by sequence model)
- Yersinia pestis (strain Pestoides F): aat, Leucyl/phenylalanyl-tRNA--protein transferase (A4TN37; by sequence model)
- Yersinia pestis bv. Antiqua (strain Angola): aat, Leucyl/phenylalanyl-tRNA--protein transferase (A9R4Y8; by sequence model)
- Yersinia pestis bv. Antiqua (strain Antiqua): aat, Leucyl/phenylalanyl-tRNA--protein transferase (Q1CA93; by sequence model)
- Yersinia pestis bv. Antiqua (strain Nepal516): aat, Leucyl/phenylalanyl-tRNA--protein transferase (Q1CGE3; by sequence model)
- Yersinia pseudotuberculosis serotype I (strain IP32953): aat, Leucyl/phenylalanyl-tRNA--protein transferase (Q66CK7; by sequence model)
- Yersinia pseudotuberculosis serotype IB (strain PB1/+): aat, Leucyl/phenylalanyl-tRNA--protein transferase (B2KA03; by sequence model)
- Yersinia pseudotuberculosis serotype O:1b (strain IP 31758): aat, Leucyl/phenylalanyl-tRNA--protein transferase (A7FJZ0; by sequence model)
- Yersinia pseudotuberculosis serotype O:3 (strain YPIII): aat, Leucyl/phenylalanyl-tRNA--protein transferase (B1JRF9; by sequence model)
- Zymomonas mobilis subsp. mobilis (strain ATCC 31821 / ZM4 / CP4): aat, Leucyl/phenylalanyl-tRNA--protein transferase (Q5NP09; by sequence model)

Literature: PMID:4587124, PMID:8331068, PMID:7657641, PMID:4909560, PMID:1962196, PMID:4894363
